SF3B2: pathway-derived functional interactions
Reactome functional interaction network. Organism: Homo sapiens.

- SF3B2 acts on [catalysis, same complex, shared input] ACIN1, AQR, BCAS2, BUD13, BUD31, CCDC12, CDC5L, CRNKL1, CTNNBL1, CWC15, CWC22, CWC25, CWC27, DHX16, DHX38, EIF4A3, GPKOW, HSPA8, ISY1, MFAP1, PLRG1, PNN, PPIE, PPIL1, PPIL2, PPIL3, PRCC, PRPF19, PRPF38A, RBM22, RBMX2, RNF113A, RNPS1, SAP18, SNIP1, SNW1, UBL5, WBP4, XAB2, ZMAT2, ZNF830.
- SF3B2 acts on [catalysis, shared input] CASC3, DHX35, GPATCH1, MAGOH, MAGOHB, NSRP1, PPIG, PPIL4, PPWD1, RBM8A, SYF2, UPF3B, WDR70, YJU2.
- SF3B2 acts on and is acted on by [catalysis, same complex, shared input] PQBP1, WBP11.
- SF3B2 is acted on by [catalysis, same complex, shared input] DDX5, DHX9, FUS, GTF2F1, GTF2F2, HNRNPA1, HNRNPA2B1, HNRNPA3, HNRNPC, HNRNPD, HNRNPF, HNRNPH1, HNRNPH2, HNRNPK, HNRNPL, HNRNPM, HNRNPR, HNRNPU, HTATSF1, NCBP1, NCBP2, PCBP1, PCBP2, POLR2A, POLR2B, POLR2C, POLR2D, POLR2E, POLR2F, POLR2G, POLR2H, POLR2I, POLR2J, POLR2K, POLR2L, PRPF40A, PTBP1, RBM10, RBM25, RBM39, RBMX, SNRNP70, SNRPA, SNRPB, SNRPC, SNRPD1, SNRPD2, SNRPD3, SNRPE, SNRPF, SNRPG, SRRM2, SRRT, SRSF1, SRSF10, SRSF11, SRSF12, SRSF2, SRSF3, SRSF4, SRSF5, SRSF6, SRSF7, SRSF8, SRSF9, SUGP1, TRA2B, U2AF1, U2AF1L4, U2AF2, YBX1.
- SF3B2 is acted on by [catalysis, shared input] LUC7L3, RBM7, SF1.
- SF3B2 is functionally linked, without direction, to [same complex, shared input] ALYREF, CCAR1, CDC40, DDX23, DDX39B, DNAJC8, EFTUD2, IK, LSM2, LSM3, LSM4, LSM5, LSM6, LSM7, LSM8, MTREX, PDCD7, PPIH, PPP1R8, PRP4K, PRPF3, PRPF31, PRPF4, PRPF6, PRPF8, RBM42, RBM5, SART1, SMU1, SNRNP200, SNRNP25, SNRNP27, SNRNP35, SNRNP40, SNRNP48, SNU13, SRRM1, TCERG1, TXNL4A, USP39, ZRSR2.
- SF3B2 is functionally linked, without direction, to [same complex] CD2BP2, CHERP, CLP1, CPSF1, CPSF2, CPSF3, CPSF4, CPSF6, CPSF7, CSTF1, CSTF2, CSTF2T, CSTF3, DDX42, DDX46, DHX15, ELAVL1, ELAVL2, FIP1L1, HNRNPA0, HNRNPUL1, NUDT21, PABPN1, PAPOLA, PCF11, PHF5A, PUF60, RBM17, RNPC3, SF3A1, SF3A2, SF3A3, SF3B1, SF3B3, SF3B4, SF3B5, SF3B6, SMNDC1, SNRPA1, SNRPB2, SNRPN, SYMPK, U2SURP, WDR33, ZCRB1, ZMAT5.